Relations of Homo sapiens KHDC4 in Comparative Toxicogenomics Database, through Pathway Commons

KHDC4 is affected by (-)-epigallocatechin 3-gallate [PMID 22079256]; 17beta-estradiol [PMID 31614463, 32145629]; Delta(9)-tetrahydrocannabinol [PMID 16597638]; N(alpha)-methyl-L-tryptophan [PMID 31054353]; acrolein [PMID 32699268]; acrylamide [PMID 32763439]; alpha-pinene [PMID 32699268]; benzo[a]pyrene [PMID 27901495]; bisphenol A [PMID 33221593, 36232920]; butanal [PMID 26079696]; caffeine [PMID 35688186]; cisplatin [PMID 27392435]; copper(II) sulfate [PMID 19549813]; deoxynivalenol [PMID 31863870]; doxorubicin [PMID 29803840]; leflunomide [PMID 28988120]; nickel dichloride [PMID 17312168]; ozone [PMID 32699268]; perfluorooctane-1-sulfonic acid [PMID 27153767, 37528559]; potassium chromate [PMID 22079256]; quercetin [PMID 21632981]; resorcinol [PMID 22623647]; urethane [PMID 28818685]; valproic acid [PMID 23179753, 25979313]; volatile organic compound [PMID 32699268].